Pathway: pyridoxine 5'-phosphate biosynthesis
Organism: Flavobacterium psychrophilum (strain ATCC 49511 / DSM 21280 / CIP 103535 / JIP02/86)

Class: Cofactor biosynthesis

Sub-pathway: pyridoxine 5'-phosphate from D-erythrose 4-phosphate
Step 3 of 5: Phosphoserine aminotransferase, gene serC (FP0640), UniProt A6GXC2, EC 2.6.1.52
  O-phospho-L-serine + 2-oxoglutarate = 3-phosphooxypyruvate + L-glutamate [RHEA:14329]
  4-(phosphooxy)-L-threonine + 2-oxoglutarate = (R)-3-hydroxy-2-oxo-4-phosphooxybutanoate + L-glutamate [RHEA:16573]
  Cofactors: pyridoxal 5'-phosphate
  Location: Cytoplasm
  Function: Catalyzes the reversible conversion of 3-phosphohydroxypyruvate to phosphoserine and of 3-hydroxy-2-oxo-4-phosphonooxybutanoate to phosphohydroxythreonine.
  Evidence for the pathway: by sequence model
